DDX21: innate immunity interactions
Curated in InnateDB. Organism: Homo sapiens.

- EED interacts with DDX21 (physical association). anti bait coimmunoprecipitation, epithelial cell, prostate gland, PMID 24457600; affinity chromatography technology, PMID 24457600
- YWHAE interacts with DDX21 (physical association). anti tag coimmunoprecipitation, epithelial cell, embryonic kidney cell line, PMID 20462248; affinity chromatography technology, PMID 20462248